TNIP1: innate immunity interactions
Curated in InnateDB. Organism: Homo sapiens.

CCNG1 physically associates with TNIP1 (physical association). pull down, epithelial cell, embryonic kidney cell line, PMID 21988832
GIT2 physically associates with TNIP1 (physical association). coimmunoprecipitation, epithelial cell, embryonic kidney cell line, PMID 21988832